MNXR108555: 2'-hydroxy-2,3-dihydrodaidzein:NADP+ 2-oxidoreductase

Reaction: 2 H(+) + 2'-hydroxydaidzein + NADPH = (3R)-2'-hydroxydihydrodaidzein + NADP(+)
Mass and charge balanced.
Compounds:
- H(+) (MNXM1; mnx:PROTON), H, charge 1, SMILES [H+]
- 2'-hydroxydaidzein (MNXM3151; chebi:77800), C15H9O5, charge -1, SMILES O=C1C(C2=C(O)C=C(O)C=C2)=COC2=C1C=CC([O-])=C2
- NADPH (MNXM738702; chebi:57783), C21H26N7O17P3, charge -4, SMILES NC(=O)C1=CN([C@@H]2O[C@H](COP(=O)([O-])OP(=O)([O-])OC[C@H]3O[C@@H](N4C=NC5=C4N=CN=C5N)[C@H](OP(=O)([O-])[O-])[C@@H]3O)[C@@H](O)[C@H]2O)C=CC1
- (3R)-2'-hydroxydihydrodaidzein (MNXM2770; metacycM:2-HYDROXY-23-DIHYDRODAIDZEIN), C15H12O5, charge 0, SMILES O=C1C2=C(C=C(O)C=C2)OC[C@H]1C1=CC=C(O)C=C1O
- NADP(+) (MNXM5; chebi:58349), C21H25N7O17P3, charge -3, SMILES NC(=O)C1=CC=C[N+]([C@@H]2O[C@H](COP(=O)([O-])OP(=O)([O-])OC[C@H]3O[C@@H](N4C=NC5=C4N=CN=C5N)[C@H](OP(=O)([O-])[O-])[C@@H]3O)[C@@H](O)[C@H]2O)=C1
EC numbers: 1.3.1.51 (2'-hydroxydaidzein reductase)

The same reaction in each source database:
- KEGG R03962 (2'-hydroxy-2,3-dihydrodaidzein:NADP+ 2-oxidoreductase): 2'-Hydroxydihydrodaidzein + NADP+ <=> 2'-Hydroxydaidzein + NADPH + H+
- MetaCyc RXN-4502: (3R)-2'-hydroxydihydrodaidzein + NADP+ <= 2'-hydroxydaidzein + NADPH + H+
- Rhea 17145: 2'-hydroxy-2,3-dihydrodaidzein + NADP(+) = 2'-hydroxydaidzein + NADPH + 2 H(+)
- ModelSEED rxn02784 (2'-hydroxy-2,3-dihydrodaidzein:NADP+ 2-oxidoreductase; 2'-hydroxy-2,3-dihydrodaidzein:NADP+ 2'-oxidoreductase; 2'-hydroxydaidzein reductase; 2'-hydroxydihydrodaidzein:NADP+ 2'-oxidoreductase; HDR; NADPH:2'-hydroxydaidzein oxidoreductase; R03962): NADP + 2'-Hydroxydihydrodaidzein = NADPH + 2 H+ + 2'-Hydroxydaidzein
